Published model iRS1563: Stilbenoid, diarylheptanoid and gingerol biosynthesis
Organism: Zea mays
1 reaction and 1 gene.
The model file names no subsystems; reactions are grouped by the subsystem or pathway that their identifiers have in BiGG, VMH, KEGG or MetaCyc, so a group may be only a fragment of its pathway.

1. rxn02968 (R04257_c)
   3,4',5-Trihydroxystilbene => 3,3',4'5-Tetrahydroxystilbene  (cytoplasm)
   Genes: LOC100285723 [GRMZM2G139041]